OptFlux repository model iAbaylyiV4: L-arginine degradation V (arginine deiminase pathway)
Organism: Acinetobacter baylyi ADP1
1 reaction and 1 gene.
The model file names no subsystems; reactions are grouped by the subsystem or pathway that their identifiers have in BiGG, VMH, KEGG or MetaCyc, so a group may be only a fragment of its pathway.

- carbamoyl-phosphate + l-ornithine <=> phosphate + citrulline in the cytosol. ornithine carbamoyltransferase, encoded by argF [ACIAD1366].